RER1 (RER1 retention in endoplasmic reticulum 1 homolog (S. cerevisiae))
Signalling relations curated in SPIKE. Organism: Homo sapiens.

Interacts with: SH3GL3 (IP) [PMID 16169070, 16713569]; IMMT (IP) [PMID 16169070, 16713569]; HAP1 (IP) [PMID 16169070, 16713569]